Data on one enzyme class from the literature (BRENDA)
Reaction: 2,3-didehydroadipoyl-CoA + acetyl-CoA = CoA + 3-oxo-5,6-didehydrosuberoyl-CoA

Substrates and products:
- enzyme additionally catalyzes the last step of the pathway, in which 3-oxoadipyl-CoA similarly is cleaved to acetyl-CoA and succinyl-CoA, reaction of EC 2.3.1.174; Pseudomonas sp., Pseudomonas sp. Y2 [Teufel 2010]
- CoA + 3-oxo-5,6-didehydrosuberoyl-CoA -> 2,3-didehydroadipoyl-CoA + acetyl-CoA (transforms the beta-keto C8 intermediate of phenylacetate catabolic pathway with CoA to the C6 intermediate dehydroadipyl-CoA and acetyl-CoA); Pseudomonas sp., Pseudomonas sp. Y2 [Teufel 2010]

Enzyme: EC 2.3.1.223: 3-oxo-5,6-didehydrosuberyl-CoA thiolase.
Class: Transferases > Acyltransferases > Transferring groups other than aminoacyl groups
Synonyms: PaaJ
MetaCyc pathways: phenylacetate degradation I (aerobic)
Protein:
- paaE (Q845J8) (putative); Pseudomonas sp., Pseudomonas sp. Y2 [Teufel 2010]

References:
[Teufel 2010] Teufel, R.; Mascaraque, V.; Ismail, W.; Voss, M.; Perera, J.; Eisenreich, W.; Haehnel, W.; Fuchs, G. Bacterial phenylalanine and phenylacetate catabolic pathway revealed (2010), Proc. Natl. Acad. Sci. USA, 107, 14390-14395.